Candidate Homo sapiens genes, from OCR of the figure and alias matching: ZAP70, HLA-G, KIR2DL4, IL6R, STAT3
Candidate Mus musculus genes, from OCR of the figure and alias matching: Zap70, lg, Stat3

Caption: HLA-G effect in the different cells of the immune system. (A) Inhibitory effect of HLA-G on T cells. The binding of HLA-G to ILT2, activates the ITIM domains of the latter and recruits the SHP-1 and SHP-2 phosphatases. On the one hand, these proteins are capable of inhibiting the TCR signal, through ZAP70 dephosphorylation. On the other hand, they trigger a signaling pathway leading to NF-kB activation, which enhances IL-10 expression. HLA-G also exerts its inhibitory function through competition for the union of classical HLA class I molecules to the CD8 coreceptor in CD8+ T cells, and to the TCR. (B) HLA-G binds to its cognate receptors ILT2 and KIR2DL4, both containing inhibitory domains ITIM, which upon activation, recruits SHP-1 and SHP-2, leading to Vav1 inactivation, and thus downregulating the cytotoxicity capacity of NK cells. (C) In B cells, HLA-G works via ILT2, where SHP-1 mainly, is responsible for the dephosphorylation of AKT leading to mTORC1, GSK-3β and Foxo inactivation. (D) Like in T cells, the pathway initiated by HLA-G through ILT2 and ILT4 leads to NF-kB activation. This factor causes an increase in IL-6 and IL-10 expression. IL-6 is capable of binding to IL-6 receptors on DCs and, through the STAT-3 activation factor, inhibits HLA class II assembly.
Paper: HLA-G: Too Much or Too Little? Role in Cancer and Autoimmune Disease. José Manuel Martín-Villa, et al. Front Immunol. 2022;13:796054. PMC8829012, F3
Pathway figure: HLA-G: Too Much or Too Little? Role in Cancer and Autoimmune Disease
